MNXR135354: reaction in the MetaNetX namespace

Reaction: H2 (MNXM1108018) + all-trans-zeta-carotene (MNXM726184) = all-trans-phytofluene (MNXM1364456)
Mass and charge balanced.
Compounds:
- H2 (MNXM1108018; chebi:18276), H2, charge 0, SMILES [H][H]
- all-trans-zeta-carotene (MNXM726184; chebi:28068), C40H60, charge 0, SMILES CC(C)=CCC/C(C)=C/CC/C(C)=C/C=C/C(C)=C/C=C/C=C(C)/C=C/C=C(\C)CC/C=C(\C)CCC=C(C)C
- all-trans-phytofluene (MNXM1364456; chebi:28129), C40H62, charge 0, SMILES CC(C)=CCC/C(C)=C/CC/C(C)=C/C=C/C(C)=C/C=C/C=C(\C)CC/C=C(\C)CC/C=C(\C)CCC=C(C)C
EC numbers: 1.14.99.-

The same reaction in each source database:
- ModelSEED rxn06785: Phytofluene = zeta-Carotene + H2
